Ubiquitination of RIGI and MAVS by MARCHF5 leading to inhibition of cytosolic pattern recoognition pathway (Human)
GO-CAM causal activity model. Organism: Homo sapiens.
Gene products: IRF3, MARCHF5, MAVS, RIGI, TBK1

Activities in causal order:
1. ubiquitin protein ligase activity, enabled by MARCHF5 [PMID 16936636]
   input: MAVS [PMID 31881323]; RIGI [PMID 31881323]
   occurs in: mitochondrial outer membrane [PMID 16874301]
   part of: protein K48-linked ubiquitination (part of negative regulation of cytoplasmic pattern recognition receptor signaling pathway) [PMID 31881323]
   directly negatively regulates (-) step 2 (RIGI pattern recognition receptor activity) [PMID 16936636]; step 3 (MAVS signaling adaptor activity) [PMID 16936636]

2. pattern recognition receptor activity, enabled by RIGI [PMID 19576794]
   occurs in: cytoplasm [PMID 15208624]
   part of: cytoplasmic pattern recognition receptor signaling pathway [PMID 19576794]
   directly positively regulates (+) step 3 (MAVS signaling adaptor activity) [PMID 19576794]

3. signaling adaptor activity, enabled by MAVS [PMID 20451243]
   occurs in: mitochondrial outer membrane [PMID 16127453]
   part of: cytoplasmic pattern recognition receptor signaling pathway [PMID 16125763]
   indirectly positively regulates (+) step 4 (TBK1 protein serine/threonine kinase activity) [PMID 20451243]

4. protein serine/threonine kinase activity, enabled by TBK1 [PMID 14703513]
   input: IRF3 [PMID 14703513]
   occurs in: cytoplasm [PMID 14703513]
   part of: cytoplasmic pattern recognition receptor signaling pathway [PMID 29441066]